# 3-(Pyrazol-1-yl)-L-alanine
KEGG compound C01162
Also called: beta-Pyrazol-1-ylalanine

[Properties]
  Formula: C6H9N3O2
  Exact mass: 155.0695
  Mol weight: 155.15

[Reactions]
  L-Serine + Pyrazole <=> 3-(Pyrazol-1-yl)-L-alanine + H2O (R02378, EC 4.2.1.50)
  O-Acetyl-L-serine + Pyrazole <=> 3-(Pyrazol-1-yl)-L-alanine + Acetate (R03134, EC 2.5.1.51)

[Cross-references]
  CAS: 10162-27-3
  PubChem: 4389
  KNApSAcK: C00001390
  NIKKAJI: J259.438B
